Left side:
- 19-hydroxy-11-deoxycorticosterone: CHEBI:195167; formula C21H30O4, charge 0; SMILES C[C@]12CC[C@H]3[C@@H](CCC4=CC(=O)CC[C@@]43CO)[C@@H]1CC[C@@H]2C(=O)CO
- O2 [dioxygen]: CHEBI:15379; formula O2, charge 0; SMILES O=O
- 2 x reduced [adrenodoxin]: GENERIC:9998; reactive part [2Fe-2S](1+) (CHEBI:33738)
- 2 x H(+) [hydron]: CHEBI:15378; formula H, charge 1; SMILES [H+]
Right side:
- 19-oxo-11-deoxycorticosterone [19-Oxo-deoxycorticosterone]: CHEBI:174650; formula C21H28O4, charge 0; SMILES C[C@]12CC[C@H]3[C@@H](CCC4=CC(=O)CC[C@@]43C=O)[C@@H]1CC[C@@H]2C(=O)CO
- 2 x oxidized [adrenodoxin]: GENERIC:9999; reactive part [2Fe-2S](2+) (CHEBI:33737)
- 2 x H2O [water]: CHEBI:15377; formula H2O, charge 0; SMILES O
Reaction SMILES (left to right): [H][C@@]12CC/C3=C/C(=O)CC[C@]3(CO)[C@@]1([H])CC[C@]1(C)[C@@H](C(=O)CO)CC[C@@]21[H].S1[Fe]S[Fe+]1.S1[Fe]S[Fe+]1.O=O.[H+].[H+]>>[H][C@@]12CCC3=CC(=O)CC[C@]3(C=O)[C@@]1([H])CC[C@]1(C)[C@@H](C(=O)CO)CC[C@@]21[H].S1[Fe+]S[Fe+]1.S1[Fe+]S[Fe+]1.[H]O[H].[H]O[H]
Status: approved, chemically balanced.

Enzymes curated in Swiss-Prot (3 proteins, 3 organisms):
- Bos taurus (Bovine): CYP11B1, Cytochrome P450 11B1, mitochondrial (P15150; physiological direction left-to-right; experimental; PMID:3821110)
- Ovis aries (Sheep): CYP11B1, Cytochrome P450 11B1, mitochondrial (P51663; physiological direction left-to-right; by similarity)
- Sus scrofa (Pig): CYP11B1, Cytochrome P450 11B1, mitochondrial (Q29552; physiological direction left-to-right; by similarity)

Literature: PMID:3821110

These participants make up RHEA:76439: 19-hydroxy-11-deoxycorticosterone + 2 reduced [adrenodoxin] + O2 + 2 H(+) = 19-oxo-11-deoxycorticosterone + 2 oxidized [adrenodoxin] + 2 H2O
